octane oxidation (MetaCyc pathway; reactions matched in BKMS-react)

1. octane + reduced rubredoxin + O2 + 2 H+ = 1-octanol + oxidized rubredoxin + H2O
   enzyme: alkane 1-monooxygenase (EC 1.14.15.3)
   note: Oxidized rubredoxin is re-reduced by NAD(P)H (see R02000, R02002); natural substrates, generic
   ids: KEGG R02879; MetaCyc ALKANE-1-MONOOXYGENASE-RXN; BRENDA BR29151
2. 2 reduced rubredoxin + NAD+ = 2 oxidized rubredoxin + NADH + H+
   enzyme: rubredoxin-NAD+ reductase (EC 1.18.1.1); ferredoxin-NAD+ reductase (EC 1.18.1.3) [Escherichia coli K-12 hcaD]; rubredoxin-NAD(P)+ reductase (EC 1.18.1.4)
   note: natural substrates
   ids: KEGG R02000; MetaCyc RUBREDOXIN--NAD+-REDUCTASE-RXN,RUBREDOXIN--NADP+-REDUCTASE-RXN_WOP; SABIO-RK 2039; BRENDA BR40365_WOP
3. ATP + n-caprylate + CoA = AMP + diphosphate + n-capryloyl-CoA
   enzyme: acetate-CoA ligase (EC 6.2.1.1) [Homo sapiens ACSS1, ACSS2, ACSS3, DIP2A; Mus musculus Acss1, Acss2, Acss3, Dip2a; Saccharomyces cerevisiae S288C ACS1, ACS2; Escherichia coli K-12 acs; Arabidopsis thaliana ACS, AAE7; Bacillus subtilis subsp. subtilis str. 168 acsA]; biotin-CoA ligase (EC 6.2.1.11); 4-coumarate-CoA ligase (EC 6.2.1.12) [Arabidopsis thaliana 4CL1, 4CL2, 4CL3, 4CL4, 4CLL1, 4CLL2, 4CLL3, 4CLL6, 4CLL8]; 6-carboxyhexanoate-CoA ligase (EC 6.2.1.14) [Bacillus subtilis subsp. subtilis str. 168 bioW]; medium-chain acyl-CoA ligase (EC 6.2.1.2) [Homo sapiens ACSM2A, ACSM2B, ACSF2, ACSL3, ACSL6, ACSM1, ACSM3, ACSM4, ACSM5, ACSM6; Mus musculus Acsf2, Acsl3, Acsl6, Acsm1, Acsm2, Acsm3, Acsm4, Acsm5; Arabidopsis thaliana AAE11, AAE7]; long-chain-fatty-acid-CoA ligase (EC 6.2.1.3) [Homo sapiens ACSBG1, ACSBG2, ACSL1, ACSL3, ACSL4, ACSL5, ACSL6, SLC27A1, SLC27A2, SLC27A3, SLC27A4, SLC27A5; Mus musculus Acsbg1, Acsbg2, Acsl1, Acsl3, Acsl4, Acsl5, Acsl6, Slc27a1, Slc27a2, Slc27a3, Slc27a4, Slc27a5; Saccharomyces cerevisiae S288C FAA1, FAA2, FAA3, FAA4; Escherichia coli K-12 fadD; Arabidopsis thaliana LACS1, LACS2, LACS3, LACS4, LACS5, LACS6, LACS7, LACS8, LACS9; Bacillus subtilis subsp. subtilis str. 168 lcfA, lcfB]; phenylacetate-CoA ligase (EC 6.2.1.30) [Escherichia coli K-12 paaK]; marinolic acid-CoA ligase (EC 6.2.1.60)
   note: natural substrates
   ids: MetaCyc R223-RXN; SABIO-RK 8090; BRENDA BS158
4. octanal + NAD+ + H2O = octanoate + NADH + H+
   enzyme: succinate-semialdehyde dehydrogenase [NAD(P)+] (EC 1.2.1.16) [Saccharomyces cerevisiae S288C UGA2; Escherichia coli K-12 sad]; succinate-semialdehyde dehydrogenase (NAD+) (EC 1.2.1.24) [Homo sapiens ALDH2, ALDH5A1; Mus musculus Aldh2, Aldh5a1; Escherichia coli K-12 puuC; Arabidopsis thaliana ALDH5F1]; 2,5-dioxovalerate dehydrogenase (EC 1.2.1.26) [Bacillus subtilis subsp. subtilis str. 168 gucD]; benzaldehyde dehydrogenase (NAD+) (EC 1.2.1.28) [Homo sapiens ALDH1A1, ALDH1B1, ALDH3A1, ALDH3B1; Mus musculus Aldh1a1, Aldh1b1, Aldh3a1, Aldh3b1; Bacillus subtilis subsp. subtilis str. 168 yfmT]; aldehyde dehydrogenase (NAD+) (EC 1.2.1.3) [Homo sapiens ALDH1A1, ALDH1B1, ALDH3A2, ALDH3B2, ALDH7A1, ALDH9A1, ALDH2; Mus musculus Aldh1a1, Aldh1a7, Aldh1b1, Aldh3a2, Aldh3b2, Aldh3b3, Aldh7a1, Aldh9a1, Aldh2; Saccharomyces cerevisiae S288C ALD2, ALD3, HFD1; Arabidopsis thaliana ALDH22A1, ALDH2B4, ALDH2B7, ALDH2C4, ALDH3F1, ALDH3H1, ALDH3I1, ALDH7B4; Bacillus subtilis subsp. subtilis str. 168 ywdH, aldX, dhaS, aldY]; retinal dehydrogenase (EC 1.2.1.36) [Homo sapiens ALDH1A1, ALDH1A2, ALDH1A3, ALDH1B1, ALDH2; Mus musculus Aldh1a1, Aldh1a2, Aldh1a3, Aldh1b1, Aldh2]; phenylacetaldehyde dehydrogenase (EC 1.2.1.39) [Escherichia coli K-12 feaB]; 4-trimethylammoniobutyraldehyde dehydrogenase (EC 1.2.1.47) [Homo sapiens ALDH9A1; Mus musculus Aldh9a1; Arabidopsis thaliana ALDH10A8, ALDH10A9]; long-chain-aldehyde dehydrogenase (EC 1.2.1.48) [Homo sapiens ALDH3B1, ALDH3B2; Mus musculus Aldh3b1, Aldh3b2]; aldehyde dehydrogenase [NAD(P)+] (EC 1.2.1.5) [Homo sapiens ALDH3A1, ALDH3B1; Mus musculus Aldh3a1, Aldh3b1; Saccharomyces cerevisiae S288C ALD4]; salicylaldehyde dehydrogenase (EC 1.2.1.65); farnesal dehydrogenase (EC 1.2.1.94) [Homo sapiens ALDH3A2; Mus musculus Aldh3a2]; long-chain-alcohol dehydrogenase (EC 1.1.1.192)
   note: natural substrates
   ids: MetaCyc R222-RXN; SABIO-RK 6785; BRENDA BS189254
5. 1-octanol + acceptor = n-octanal + reduced acceptor
   enzyme:  (EC 1.1.99); alkan-1-ol dehydrogenase (acceptor) (EC 1.1.99.20)
   note: natural substrates, generic
   ids: MetaCyc R221-RXN; BRENDA BS257822
Gene names in square brackets are Swiss-Prot proteins with that EC number.